AMP biosynthesis via de novo pathway in Neisseria gonorrhoeae (strain ATCC 700825 / FA 1090)

Class: Purine metabolism

Sub-pathway: AMP from IMP
Step 1 of 2: Adenylosuccinate synthetase, gene purA (NGO_0398), UniProt Q5F9J5, EC 6.3.4.4
  IMP + L-aspartate + GTP = N(6)-(1,2-dicarboxyethyl)-AMP + GDP + phosphate + 2 H(+) [RHEA:15753]
  Cofactors: Mg(2+)
  Location: Cytoplasm
  Function: Plays an important role in the de novo pathway of purine nucleotide biosynthesis. Catalyzes the first committed step in the biosynthesis of AMP from IMP.
  Evidence for the pathway: by sequence model
